Target: GMFG
Organism: Homo sapiens
Identifier: O60234
Protein name: Glia maturation factor gamma

Regulation collected from pathway and interaction resources:
- ABL1 (Tyrosine-protein kinase ABL1) inhibits GMFG [PhosphoSite, REACH, SIGNOR, iPTMnet; PMID 24818551, 30811945, 28390425]
- AR (Androgen receptor) regulates transcription of GMFG [HTRIdb; PMID 20610535]
- Phosphorylation at Tyr104 by ABL1 [PhosphoSite, REACH, SIGNOR; PMID 28390425, 24818551]
- Binding partners, no direction known: PSD [HPRD, SPIKE; PMID 16169070]

Intercellular roles and location: extracellular, intracellular, ligand